ADAM9 (ADAM metallopeptidase domain 9)
Signalling relations curated in SPIKE. Organism: Homo sapiens.

- Downstream: ADAM9 activates (+) APP by proteolytic processing [Asai 2003, PMID 12535668]
- Interacts with: SH3GL2 (IP) [PMID 10531379, 16713569]; MAD2L2 (Y2H) [PMID 10527948, 17145710]; PACSIN3 (Y2H) [PMID 17145710]